Limonene and pinene degradation in an organism that the file does not name
Subsystem of Published model mus_musculus, a genome-scale metabolic model of an organism that the file does not name. It holds 21 reactions.
The model file names no subsystems; reactions are grouped by the subsystem or pathway that their identifiers have in BiGG, VMH, KEGG or MetaCyc, so a group may be only a fragment of its pathway.

1. Aldehyde:NAD+ oxidoreductase (R06366_mt)
   H2O_mt [cytosol] + NAD+_mt [mitochondria] + Perillyl aldehyde_mt [mitochondria] -> NADH_mt [cytosol] + H+_mt [cytosol] + Perillic acid_mt [mitochondria]

2. Aldehyde:NAD+ oxidoreductase (R06366)
   H2O + Perillyl aldehyde -> NADH + H+ + Perillic acid  (cytosol)

3. perillic acid:CoA ligase (ADP-forming) (R06367)
   ATP + Perillic acid -> H2O + ADP + Perillyl-CoA  (cytosol)

4. perillic acid:CoA ligase (AMP-forming) (R06368)
   ATP + Perillic acid -> H2O + Pyrophosphate + AMP + Perillyl-CoA  (cytosol)

5. rxn07103 (R06370)
   Acceptor + 2-Hydroxy-4-isopropenylcyclohexane-1-carboxyl-CoA -> Reduced acceptor + 4-Isopropenyl-2-oxy-cyclohexanecarboxyl-CoA  (cytosol)

6. (3R)-3-isopropenyl-6-oxoheptanoate:CoA ligase (ADP-forming) (R06396)
   ATP + (3R)-3-Isopropenyl-6-oxoheptanoate -> H2O + ADP + (3R)-3-Isopropenyl-6-oxoheptanoyl-CoA  (cytosol)

7. rxn04263 (R06397)
   (3S)-3-Isopropenyl-6-oxoheptanoate -> (3S)-3-Isopropenyl-6-oxoheptanoyl-CoA  (cytosol)

8. Myrtenol dehydrogenase (R06402)
   Oxygen + Acceptor + Myrtenol -> 2 H2O + Reduced acceptor + Myrtenal  (cytosol)

9. Pinocarveol dehydrogenase (R06405)
   Pinocarveol -> H+ + Pinocarvone  (cytosol)

10. cis-2-Methyl-5-isopropylhexa-2,5-dienoate-CoA ligase (R06409)
   ATP + cis-2-Methyl-5-isopropylhexa-2,5-dienoic acid -> AMP + cis-2-Methyl-5-isopropylhexa-2,5-dienoyl-CoA  (cytosol)

11. cis-2-Methyl-5-isopropylhexa-2,5-dienoyl-CoA hydro-lyase (R06411)
   H2O + cis-2-Methyl-5-isopropylhexa-2,5-dienoyl-CoA -> 3-Hydroxy-2,6-dimethyl-5-methylene-heptanoyl-CoA  (cytosol)

12. 3-Hydroxy-2,6-dimethyl-5-methylene-heptanoyl-CoA dehydrogenase (R06413)
   3-Hydroxy-2,6-dimethyl-5-methylene-heptanoyl-CoA -> NADH + H+ + 2,6-Dimethyl-5-methylene-3-oxo-heptanoyl-CoA  (cytosol)

13. 2,6-Dimethyl-5-methylene-3-oxo-heptanoyl-CoA C-acetyltransferase (R06414)
   2,6-Dimethyl-5-methylene-3-oxo-heptanoyl-CoA -> Propanoyl-CoA + 3-Isopropylbut-3-enoyl-CoA  (cytosol)

14. 3-Isopropylbut-3-enoyl-CoA thioesterase (R06415)
   H2O + 3-Isopropylbut-3-enoyl-CoA -> 3-Isopropylbut-3-enoic acid  (cytosol)

15. trans-2-Methyl-5-isopropylhexa-2,5-dienoate-CoA ligase (R06410)
   ATP + trans-2-Methyl-5-isopropylhexa-2,5-dienoic acid -> AMP + trans-2-Methyl-5-isopropylhexa-2,5-dienoyl-CoA  (cytosol)

16. trans-2-Methyl-5-isopropylhexa-2,5-dienoyl-CoA hydro-lyase (R06412)
   H2O + trans-2-Methyl-5-isopropylhexa-2,5-dienoyl-CoA -> 3-Hydroxy-2,6-dimethyl-5-methylene-heptanoyl-CoA  (cytosol)

17. cis-2-Methyl-5-isopropylhexa-2,5-dienoyl-CoA hydro-lyase (R06411_mt)
   H2O_mt [cytosol] + cis-2-Methyl-5-isopropylhexa-2,5-dienoyl-CoA_mt [mitochondria] -> 3-Hydroxy-2,6-dimethyl-5-methylene-heptanoyl-CoA_mt [mitochondria]

18. trans-2-Methyl-5-isopropylhexa-2,5-dienoyl-CoA hydro-lyase (R06412_mt)
   H2O_mt [cytosol] + trans-2-Methyl-5-isopropylhexa-2,5-dienoyl-CoA_mt [mitochondria] -> 3-Hydroxy-2,6-dimethyl-5-methylene-heptanoyl-CoA_mt [mitochondria]

19. (3R)-3-isopropenyl-6-oxoheptanoate:CoA ligase (AMP-forming) (R06515)
   ATP + (3R)-3-Isopropenyl-6-oxoheptanoate -> H2O + Pyrophosphate + AMP + (3R)-3-Isopropenyl-6-oxoheptanoyl-CoA  (cytosol)

20. 2,6-Dimethyl-5-methylene-3-oxo-heptanoyl-CoA C-acetyltransferase (R06414_mt)
   CoA_mt + 2,6-Dimethyl-5-methylene-3-oxo-heptanoyl-CoA_mt -> Propanoyl-CoA_mt + 3-Isopropylbut-3-enoyl-CoA_mt  (mitochondria)

21. 3-Isopropylbut-3-enoyl-CoA thioesterase (R06415_mt)
   H2O_mt [cytosol] + 3-Isopropylbut-3-enoyl-CoA_mt [mitochondria] -> CoA_mt [mitochondria] + 3-Isopropylbut-3-enoic acid_mt [mitochondria]